Organism: Enterobacteriales
Source: RegPrecise 3
Regulator type: Transcription factor
Regulation mode: repressor
Genomes: Photorhabdus luminescens subsp. laumondii TTO1 (9 genes); Serratia proteamaculans 568 (9 genes); Edwardsiella tarda EIB202 (5 genes)
Most common sites: CTTTCG-(13)-CGAAAG, CTTTCG-(13)-CGAAAC, TTTTCA-(13)-CGAAAG

Regulated gene orthologs, most conserved first:
- agaR (Transcriptional repressor of N-acetylgalactosamine utilization, DeoR family): 3 of 3 genomes (plu0832, Spro_2577, ETAE_0677)
- agaS (Galactosamine-6-phosphate isomerase (EC 5.3.1.-)): 3 of 3 genomes (plu0834, Spro_2578, ETAE_0678)
- agaB-II (PTS system, predicted galactosamine-specific IIB component (EC 2.7.1.69)): 3 of 3 genomes (plu0835, Spro_3847, ETAE_0679)
- agaC-II (PTS system, predicted galactosamine-specific IIC component (EC 2.7.1.69)): 3 of 3 genomes (plu0836, Spro_3846, ETAE_0680)
- agaD-II (PTS system, predicted galactosamine-specific IID component (EC 2.7.1.69)): 3 of 3 genomes (plu0837, Spro_3845, ETAE_0681)
- agaZ (Tagatose-6-phosphate kinase (EC 2.7.1.144)): 2 of 3 genomes (plu0833, Spro_3848)
- agaF-II (PTS system, N-acetylgalactosamine- and galactosamine-specific IIA component (EC 2.7.1.69)): 2 of 3 genomes (plu0838, Spro_3844)
- agaY (Tagatose-1,6-bisphosphate aldolase (EC 4.1.2.-)): 2 of 3 genomes (plu0839, Spro_2579)
- agaH (Predicted secreted ?-N-acetylgalactosaminidase (EC 3.2.1.49), GH36 family): 1 of 3 genomes (plu0840)

Regulog: AgaR2 - Enterobacteriales
Biological process: N-acetylgalactosamine utilization
Effector: Galactosamine-6-phosphate; N-acetylgalactosamine-6-phosphate
Regulator family: DeoR
